EC 3.2.1.18: exo-alpha-sialidase (BRENDA) (part 1 of 21)
Reaction: colominic acid + H2O = sialic acid + lactose
Class: exo-alpha-sialidase
KEGG pathways: Sphingolipid metabolism

Protein:
- Homo sapiens, Trypanosoma cruzi, Murine respirovirus, Clostridium perfringens, unidentified influenza virus, Rattus norvegicus, Vibrio cholerae serotype O1, Bacteroides fragilis, Corynebacterium ulcerans, Mannheimia haemolytica, Bifidobacterium longum subsp. infantis, Arthrobacter sialophilus, Arthrobacter sp., Paenarthrobacter ureafaciens, Oryctolagus cuniculus, Sus scrofa, Streptococcus pneumoniae, Macrobdella sp., Gallus gallus, Sphingobacterium multivorum, Triatoma infestans, Salmonella enterica subsp. enterica serovar Typhimurium str. LT2, Trypanosoma brucei, Avian orthoavulavirus 1, Clostridium tertium, Tritrichomonas mobilensis, Streptococcus oralis, Cricetulus griseus, Clostridium chauvoei, Corynebacterium diphtheriae, Glutamicibacter nicotianae, Micromonospora viridifaciens, Paeniclostridium sordellii, Paeniclostridium sordellii G12, Pasteurella multocida, Trichomonas vaginalis, Mus musculus, Entamoeba histolytica, influenza A virus, Salmonella enterica subsp. enterica serovar Typhimurium, Streptococcus sp., influenza A virus A/N1/PR/8/34, influenza B virus, influenza B virus B/Memphis/3/89, influenza B virus B/Jiangsu/10/2003, Pseudomonas aeruginosa, Trypanosoma cruzi Y, Mumps orthorubulavirus, Mumps orthorubulavirus Urabe AM9, Photobacterium damselae, Escherichia phage K1F, Avian orthoavulavirus 1 ZhJ-3/97, no activity in Escherichia phage K1-ind(1), Aspergillus fumigatus, Aspergillus fumigatus Af293, influenza A virus A/California/05/2009/H1N1, influenza A virus A/Hong Kong/156/97/H5N1, Aeromonas sp., Aeromonas sp. 40/02, Saccharomyces boulardii (nom. inval.), Trypanosoma rangeli, influenza B virus B/Kochi/41/2011, influenza B virus B/Kochi/59/2011, influenza B virus B/Kochi/60/2011, influenza A virus H7N7, Streptococcus pneumoniae IID553, unidentified influenza virus H1N1/09, influenza A virus H3N2, unidentified influenza virus A/Quebec/144147/09, Bifidobacterium bifidum, Bifidobacterium bifidum JCM1254, Akkermansia muciniphila, Akkermansia muciniphila DSM 22959 [Schauer 1989, Lieser 1989, Harth 1987, Barnes 1987, Hiraiwa 1987, Bouwstra 1987, Arora 1986, Baricos 1986, Michalski 1986, Miyagi 1986, Hiraiwa 1988, Colman 1985, Verheuen 1987, Miyagi 1984, Schauer 1984a, Schauer 1984b, Eschenfelder 1983, Berg 1983, von Nicolai 1983, Michalski 1982, Meyer 1981, Vertiev 1981, Tabatabai 1981, von Nicolai 1981, Wang 1977]
- further papers [Thomas 1979, Wang 1978, Uchida 1977, Srivastava 1977, Ray 1977, Nees 1975, Tallman J.F.; Brady 1973, Stahl 1972, Tanenbaum 1970, Tanenbaum 1971, Tuppy 1968, Rafelson Jr 1966, Cassidy 1966, Gottschalk 1960, Chou 1994, Waters 1994, Chen 1994, Hiraiwa 1996, Terada 1997, Amino 1998, Sagawa 1990, Hoyer 1991, Engstler 1992, Sastre 1991, Grobe 1998]
- further papers [Roggentin 1995, Kobayashi 2000, Hiraiwa 1991, Babal 1995, Byers 2000, Martinez-Zorzano 1996, Nagaoka 1998, Miyagi 1993, Warner 1993, Roggentin 1992, Inoue 2001, Nagaoka 2003, Burg 2001, Muething 2001, Abrashev 2000, Papini 2004, Nok 2003a, Newstead 2004, Hinou 2005, Monti 2004, Tringali 2004, Ha 2005, Ha 2004, da Silva 2005, Smith 2006]
- further papers [Nakano 2006, Abed 2008, Tecle 2007, Neres 2007, Agusti 2007, Aksenov 2007, Blume 2007, Takada 2006, Chokhawala 2007, Hasegawa 2007, Richard 2008, Hinek 2008, Starcher 2008, Fanzani 2008, Kuroiwa 2009, Damager 2008, Demir 2009, Jin 2008, Krueger 2008, Ryu 2008, Neres 2009, Liu 2008, Proshin 2008, Piagnerelli 2009, Shtyrya 2009]
- further papers [Anastasia 2008, Gadhoum 2008, Fontanella 2008, Uchihara 2010, Hsiao 2009, Ryu 2010, Arioka 2010, Carvalho 2010, Nguyen 2010, Santos-Lopez 2009, Bigi 2010, Cheng 2010, Parker 2009, Morley 2009, Bonten 2009, Xu 2009, Tanaka 2010, Cao 2009, Hu 2010, Bull 2010, Liu 2011, Warwas 2010, Mohan 2010, Harrison 2011, Wu 2010]

References:
[Schauer 1989] Schauer, R.; Wember, M. Isolation and characterization of a sialidase from the starfish Asterias rubens (1989), Biol. Chem. Hoppe-Seyler, 370, 183-190.
[Lieser 1989] Lieser, M.; Harms, E.; Kern, H.; Bach, G.; Cantz, M. Ganglioside GM3 sialidase activity in fibroblasts of normal individuals and of patients with sialidosis and mucolipidosis IV (1989), Biochem. J., 260, 69-74.
[Harth 1987] Harth, G.; Haidaris, C.G.; So, M. Neuraminidase from Trypanosoma cruzi: Analysis of enhanced expression of the enzyme in infectious forms (1987), Proc. Natl. Acad. Sci. USA, 84, 8320-8324.
[Barnes 1987] Barnes, J.A.; Allan T.M. Characterization of Sendai virus neuraminidase activity (1987), Enzyme Microb. Technol., 6, 553-558.
[Hiraiwa 1987] Hiraiwa, M.; Uda, Y.; Nishizawa, M.; Miyatake, T. Human placental sialidase: partial purification and characterization (1987), J. Biochem., 101, 1273-1279.
[Bouwstra 1987] Bouwstra, J.B.; Deyl, C.M.; Vliegenthart, J.F.G. Purification and kinetic properties of sialidase from Clostridium perfringens (1987), Biol. Chem. Hoppe-Seyler, 368, 269-275.
[Arora 1986] Arora, D.J.S.; Gabriel, L.F. Characterization of influenza virus neuraminidase with haemagglutinin activity and its comparison with that of viral neuraminidase (1986), Biochim. Biophys. Acta, 884, 73-83.
[Baricos 1986] Baricos, W.H.; Cortez-Schwartz, S.; Shah, S.V. Renal neuraminidase: characterization in normal rat kidney and measurement in experimentally induced nephrotic syndrome (1986), Biochem. J., 239, 705-710.
[Michalski 1986] Michalski, J.C.; Corfield, A.P.; Schauer, R. Properties of human liver lysosomal sialidase (1986), Biol. Chem. Hoppe-Seyler, 367, 715-722.
[Miyagi 1986] Miyagi, T.; Tsuiki, S. Purification and characterization of cytosolic sialidase from rat liver (1986), J. Biol. Chem., 260, 6710-6716.
[Hiraiwa 1988] Hiraiwa, M.; Uda, Y.; Nishizawa, M.; Uda, Y.; Nakajima, T.; Miyatake, T. Human placental sialidase: further purification and characterization (1988), J. Biochem., 103, 86-90.
[Colman 1985] Colman, P.M.; Ward, C.W. Structure and diversity of influenza virus neuraminidase (1985), Curr. Top. Microbiol. Immunol., 114, 176-255.
[Verheuen 1987] Verheuen, F.W.; Palmeri, S.; Galjaard, H. Purification and partial characterization of lysosomal neuraminidase from human placenta (1987), Eur. J. Biochem., 162, 63-67.
[Miyagi 1984] Miyagi, T.; Tsuiki, S. Rat liver lysosomal sialidase: solubilization, substrate specificity and comparison with the cytosolic sialidase (1984), Eur. J. Biochem., 141, 75-81.
[Schauer 1984a] Schauer, R.; N๖hle, U. Sialidase (neuraminidase) (1984), Methods Enzym. Anal. , 3rd Ed. (Bergmeyer, H. U. , ed. ), 4, 195-208.
[Schauer 1984b] Schauer, R.; Wember, M.; Tschetsche, H. Isolation and characterization of an oligosaccharide- and glycoprotein-specific sialidase from human leucocytes (1984), Hoppe-Seyler's Z. Physiol. Chem., 365, 419-426.
[Eschenfelder 1983] Eschenfelder, V.; Brossmer, R.; Wachter, M. On the specificity of sialidase: synthesis and properties of N5-acetyl-beta-D-neuraminoylpeptides - AcNeu-Gly-OH, AcNeu-Glu-OH, AcNeu-Phe-OH - and the corresponding alpha-ketosides (1983), Hoppe-Seyler's Z. Physiol. Chem., 364, 1411-1417.
[Berg 1983] Berg, J.O.; Lindqvist, L.; Andersson, G.; Nord, C.E. Neuraminidase in Bacteroides fragilis (1983), Appl. Environ. Microbiol., 46, 75-80.
[von Nicolai 1983] von Nicolai, H.; Hammann, R.; Werner, H.; Zilliken, F. Isolation and characterization of sialidase from Bacteroides fragilis (1983), FEMS Microbiol. Lett., 17, 217-220.
[Michalski 1982] Michalski, J.C.; Corfield, A.P.; Schauer, R. Solubilization and affinity chromatography of a sialidase from human liver (1982), Hoppe-Seyler's Z. Physiol. Chem., 363, 1097-1102.
[Meyer 1981] Meyer, D.M.; Lemmonier, M.; Bourrillon, R. Human liver neuraminidase (1981), Biochem. Biophys. Res. Commun., 103, 1302-1309.
[Vertiev 1981] Vertiev, Y.V.; Ezepchuk Y.V. Purification and characterization of some enzymatic properties of neuraminidase from Corynebacterium ulcerans (1981), Hoppe-Seyler's Z. Physiol. Chem., 362, 1339-1344.
[Tabatabai 1981] Tabatabai, L.B.; Frank, G.H. Neuraminidase from Pasteurella haemolytica (1981), Curr. Microbiol., 5, 203-206.
[von Nicolai 1981] von Nicolai, H.; Esser, P.; Lauer, E. Partial purification of neuraminidase from Bifidobacterim lactentis (1981), Hoppe-Seyler's Z. Physiol. Chem., 362, 153-162.
[Wang 1977] Wang, P.; Schafer, D.; Hohm C.E.; Tanenbaum, S.W.; Flashner, M. Properties of Arthrobacter sialophilus neuraminidase (1977), Glycoconjugate Res., 2, 955-957.
[Thomas 1979] Thomas, G.H.; Reynolds, L.W.; Miller, C.S. Characterization of neuraminidase activity of cultured human fibroblasts (1979), Biochim. Biophys. Acta, 568, 39-48.
[Wang 1978] Wang, P.; Tanenbaum, S.W.; Flashner, M. Purification and properties of Arthrobacter neurminidase (1978), Biochim. Biophys. Acta, 523, 170-180.
[Uchida 1977] Uchida, Y.; Tsukada, Y.; Sugimori, T. Distribution of neuraminidase in Arthrobacter and its purification by affinity chromatography (1977), J. Biochem., 82, 1425-1433.
[Srivastava 1977] Srivastava, P.N.; Abou-Issa, H. Purification and properties of rabbit spermatozoal acrosomal neuraminidase (1977), Biochem. J., 161, 193-200.
[Ray 1977] Ray, P.K. Bacterial neuraminidase and altered immunological behavior of treated mammalian cells (1977), Adv. Appl. Microbiol., 21, 227-267.
[Nees 1975] Nees, S.; Veh, R.W.; Schauer, R.; Ehrlich, K. Purification and characterization of neuraminidase from Clostridium perfringens (1975), Hoppe-Seyler's Z. Physiol. Chem., 356, 1027-1042.
[Tallman J.F.; Brady 1973] Tallman J.F.; Brady, R.O. The purification and properties of a mammalian neuraminidase (sialidase) (1973), Biochim. Biophys. Acta, 293, 434-443.
[Stahl 1972] Stahl, W.L.; O'Tool, R.D. Pneumococcal neuraminidase: purification and properties (1972), Biochim. Biophys. Acta, 268, 480-487.
[Tanenbaum 1970] Tanenbaum, S.W.; Gulbinsky, J.; Katz, M.; Sun, S.C. Separation, purification and some properties of pneumococcal neuraminidase isoenzymes (1970), Biochim. Biophys. Acta, 198, 242-254.
[Tanenbaum 1971] Tanenbaum, S.W.; Sun, S.C. Some molecular properties of pneumococcal neuraminidase isoenzymes (1971), Biochim. Biophys. Acta, 229, 824-828.
[Tuppy 1968] Tuppy, H.; Palese, P. Neuraminidase aus Schweinenieren (1968), Hoppe-Seyler's Z. Physiol. Chem., 349, 1169-1178.
[Rafelson Jr 1966] Rafelson Jr, M.E.; Gold, S.; Priede, I. Neuraminidase (sialidase) from influenza virus (1966), Methods Enzymol., 8, 677-680.
[Cassidy 1966] Cassidy, J.T.; Jourdian, G.W.; Roseman, S. Sialidase from Clostridium perfringens (1966), Methods Enzymol., 8, 680-685.
[Gottschalk 1960] Gottschalk, A. Neuraminidase (1960), The Enzymes, 2nd Ed (Boyer, P. D. , Lardy, H. , Myrbäck, K. , eds. ), 4, 461-473.
[Chou 1994] Chou, M.Y.; Li, S.C.; Kiso, M.; Hasegawa, A.; Li, Y.T. Purification and characterization of sialidase L, a NeuAc alpha(2-3)Gal-specific sialidase (1994), J. Biol. Chem., 269, 18821-18826.
[Waters 1994] Waters, P.J.; Corfield, A.P.; Eisenthal, R.; Pennok, C.A. Freeze-stable sialidase activity in human leucocytes: substrate specificity, inhibitor susceptibility, detergent requirements and subcellular localization (1994), Biochem. J., 301, 777-784.
[Chen 1994] Chen, X.G.; Nagai, T.; Yamada, H. Sialidase in rabbit blood (1994), Eur. J. Biochem., 221, 655-664.
[Hiraiwa 1996] Hiraiwa, M.; Saitoh, M.; Uda, Y.; Azuma, N.; Martin, B.M.; Kishimoto, Y.; O'Brien, J.S. A sialidase complex from chicken liver: characterization of a multienzyme complex with beta-galactosidase and carboxypeptidase (1996), Comp. Biochem. Physiol. B, 4, 541-546.
[Terada 1997] Terada, T.; Kitajima, K.; Inoue, S.; Wilson, J.C.; Norton, A.K.; Kong, D.C.M.; Thomson, R.J.; von Itzstein, M.; Inoue, Y. Catalysis by a new sialidase, deaminoneuraminic acid residue-cleaving enzyme (KDNase Sm), initially forms a less stable alpha-anomer of 3-deoxy-D-glycero-D-galacto-nonulosonic acid and is strongly inhibited by the transition state analogue, 2-deoxy-2,3-didehydro-D-glycero-D-galacto-2-nonulopyranosonic acid, but not by 2-deoxy-2,3-didehydro-N-acetylneuraminic acid (1997), J. Biol. Chem., 272, 5452-5456.
[Amino 1998] Amino, R.; Porto, R.M.; Chammas, R.; Egami, M.I.; Schenkman, S. Identification and characterization of a sialidase released by the salivary gland of the hematophagous insect Triatoma infestans (1998), J. Biol. Chem., 273, 24575-24582.
[Sagawa 1990] Sagawa, J.; Miyagi, T.; Tsuiki, S. Characterization of the major sialidases of various types of rat blood cells: their comparison with rat liver sialidases (1990), J. Biochem., 107, 452-456.
[Hoyer 1991] Hoyer, L.L.; Roggentin, P.; Schauer, R.; Vimr, E.R. Purification and properties of cloned Salmonella typhimurium LT2 sialidase with virus-typical kinetic preference for sialyl alpha2-3 linkages (1991), J. Biochem., 110, 462-467.
[Engstler 1992] Engstler, M.; Reuter, G.; Schauer, R. Purification and characterization of a novel sialidase found in procyclic culture forms of Trypanosoma brucei (1992), Mol. Biochem. Parasitol., 54, 21-30.
[Sastre 1991] Sastre, A.G.; Cobaleda, C.; Cabezas, J.A.; Villar, E. On the inhibition mechanism of the sialidase activity from newcastle disease virus (1991), Biol. Chem. Hoppe-Seyler, 372, 923-927.
[Grobe 1998] Grobe, K.; Sartori, B.; Traving, C.; Schauer, R.; Roggentin, P. Enzymatic and molecular properties of the Clostridium tertium sialidase (1998), J. Biochem., 124, 1101-1110.
[Roggentin 1995] Roggentin, P.; Kleineidam, R.G.; Schauer, R. Diversity in the properties of two sialidase isoenzymes produced by Clostridium perfringens spp. (1995), Biol. Chem. Hoppe-Seyler, 376, 569-575.
[Kobayashi 2000] Kobayashi, T.; Ito, M.; Ikeda, K.; Tannaka, K.; Saito, M. Purification and characterization of a membrane-bound sialidase from pig liver (2000), J. Biochem., 127, 569-575.
[Hiraiwa 1991] Hiraiwa, M.; Uda, Y.; Tsuji, S.; Miyatake, T.; Martin, B.M.; Tayama, M.; O. Brien, J.S.; Kishimoto, Y. Human placental sialidase complex: characterization of the 60 kda protein that cross-reacts with anti-saposin antibodies (1991), Biochem. Biophys. Res. Commun., 177, 1211-1216.
[Babal 1995] Babal, P.; Pindak, F.F. Purification and basic characteristics of sialidase from Tritrichomonas mobilensis (1995), Folia Biol. (Praha), 41, 319-330.
[Byers 2000] Byers, H.L.; Tarelli, E.; Homer, K.A.; Beighton, D. Isolation and characterisation of sialidase from strain of Streptococcus oralis (2000), J. Med. Microbiol., 49, 235-244.
[Martinez-Zorzano 1996] Martinez-Zorzano, V.S.; Feijoo, C.; de la Cadena, M.P.; Butron, M.; Fernandez-Briera, A.; Rodriguez-Berrocal, F.J. Human colon sialidase: characterization and activity levels in normal mucosa and colonic adenocarcinoma (1996), Enzyme Protein, 48, 282-290.
[Nagaoka 1998] Nagaoka, M.; Saitoh, M.; Shiraishi, T.; Nagaoka, H.; Iriyama, N.; Furuhata, K.; Uda, Y. Purification and characterization of sialidase from porcine liver (1998), Biol. Pharm. Bull., 21, 682-687.
[Miyagi 1993] Miyagi, T.; Hata, K.; Hasegawa, A.; Aoyagi, T. Differential effect of various inhibitors on four types of rat sialidase (1993), Glycoconj. J., 10, 45-49.
[Warner 1993] Warner, T.G.; Chang, J.; Ferrari, J.; Harris, R.; McNerney, T.; Bennett, G.; Burnier, J.; Sliwkowski, M.B. Isolation and properties of a soluble sialidase from the culture fluid of chinese hamster ovary cells (1993), Glycobiology, 3, 455-463.
[Roggentin 1992] Roggentin, T.; Kleineidam, R.G.; schauer, R.; Roggentin, P. Effects of site-specific mutations on the enzymatic properties of a sialidase from Clostridium perfringens (1992), Glycoconj. J., 9, 235-240.
[Inoue 2001] Inoue, S.; Lin, S.L.; Inoue, Y.; Groves, D.R.; Thomson, R.J.; von Itzstein, M.; Pavlova, N.V.; Li, S.C.; Li, Y.T. A unique sialidase that cleaves the Neu5Gcalpha2->5-OglycolylNeu5Gc linkage: comparison of its specificity with that of three microbial sialidases toward four sialic acid dimers (2001), Biochem. Biophys. Res. Commun., 280, 104-109.
[Nagaoka 2003] Nagaoka, M.; Shiraishi, T.; Furuhata, K.; Uda, Y. Effects of inorganic anions on the activation of acid sialidases (2003), Biol. Pharm. Bull., 26, 295-298.
[Burg 2001] Burg, M.; Muthing, J. Characterization of cytosolic sialidase from Chinese hamster ovary cells: part I: cloning and expression of soluble sialidase in Escherichia coli (2001), Carbohydr. Res., 330, 335-346.
[Muething 2001] Muething, J.; Burg, M. Characterization of cytosolic sialidase from Chinese hamster ovary cells: part II. Substrate specificity for gangliosides (2001), Carbohydr. Res., 330, 347-356.
[Abrashev 2000] Abrashev, I.; Dulguerova, G. Neuraminidases (sialidases) from bacterial origin (2000), Exp. Pathol. Parasitol., 4, 35-40.
[Papini 2004] Papini, N.; Anastasia, L.; Tringali, C.; Croci, G.; Bresciani, R.; Yamaguchi, K.; Miyagi, T.; Preti, A.; Prinetti, A.; Prioni, S.; Sonnino, S.; Tettamanti, G.; Venerando, B.; Monti, E. The plasma membrane-associated sialidase MmNEU3 modifies the ganglioside pattern of adjacent cells supporting its involvement in cell-to-cell interactions (2004), J. Biol. Chem., 279, 16989-16995.
[Nok 2003a] Nok, A.J.; Rivera, W. Characterization of sialidase from Entamoaeba hystolitica and possible pathogenic role in amebiasis (2003), Parasitol. Res., 89, 302-307.
[Newstead 2004] Newstead, S.; Chien, C.H.; Taylor, M.; Taylor, G. Crystallization and atomic resolution X-ray diffraction of the catalytic domain of the large sialidase, nanI, from Clostridium perfringens (2004), Acta Crystallogr. Sect. D, 60, 2063-2066.
[Hinou 2005] Hinou, H.; Kurogochi, M.; Shimizu, H.; Nishimura, S. Characterization of Vibrio cholerae neuraminidase by a novel mechanism-based fluorescent labeling reagent (2005), Biochemistry, 44, 11669-11675.
[Monti 2004] Monti, E.; Bassi, M.T.; Bresciani, R.; Civini, S.; Croci, G.L.; Papini, N.; Riboni, M.; Zanchetti, G.; Ballabio, A.; Preti, A.; Tettamanti, G.; Venerando, B.; Borsani, G. Molecular cloning and characterization of NEU4, the fourth member of the human sialidase gene family (2004), Genomics, 83, 445-453.
[Tringali 2004] Tringali, C.; Papini, N.; Fusi, P.; Croci, G.; Borsani, G.; Preti, A.; Tortora, P.; Tettamanti, G.; Venerando, B.; Monti, E. Properties of recombinant human cytosolic sialidase HsNEU2: The enzyme hydrolyzes monomerically dispersed GM1 ganglioside molecules (2004), J. Biol. Chem., 279, 3169-3179.
[Ha 2005] Ha, K.; Cho, S.; Kang, S.; Kim, Y.; Kim, J.; Kim, C. Cloning of human liver cytosolic sialidase from genomic DNA using splicing by overlap extension and its characterization (2005), J. Microbiol. Biotechnol., 15, 722-727.
[Ha 2004] Ha, K.T.; Lee, Y.C.; Cho, S.H.; Kim, J.K.; Kim, C.H. Molecular characterization of membrane type and ganglioside-specific sialidase (Neu3) expressed in E. coli (2004), Mol. Cell, 17, 267-273.
[da Silva 2005] da Silva, J.S.; Hasegawa, T.; Miyagi, T.; Dotti, C.G.; Abad-Rodriguez, J. Asymmetric membrane ganglioside sialidase activity specifies axonal fate (2005), Nat. Neurosci., 8, 606-615.
[Smith 2006] Smith, B.J.; Huyton, T.; Joosten, R.P.; McKimm-Breschkin, J.L.; Zhang, J.G.; Luo, C.S.; Lou, M.Z.; Labrou, N.E.; Garrett, T.P. Structure of a calcium-deficient form of influenza virus neuraminidase: implications for substrate binding (2006), Acta Crystallogr. Sect. D, 62, 947-952.
[Nakano 2006] Nakano, V.; Fontes Piazza, R.M.; Avila-Campos, M.J. A rapid assay of the sialidase activity in species of the Bacteroides fragilis group by using peanut lectin hemagglutination (2006), Anaerobe, 12, 238-241.
[Abed 2008] Abed, Y.; Nehme, B.; Baz, M.; Boivin, G. Activity of the neuraminidase inhibitor A-315675 against oseltamivir-resistant influenza neuraminidases of N1 and N2 subtypes (2008), Antiviral Res., 77, 163-166.
[Tecle 2007] Tecle, T.; White, M.R.; Crouch, E.C.; Hartshorn, K.L. Inhibition of influenza viral neuraminidase activity by collectins (2007), Arch. Virol., 152, 1731-1742.
[Neres 2007] Neres, J.; Bonnet, P.; Edwards, P.N.; Kotian, P.L.; Buschiazzo, A.; Alzari, P.M.; Bryce, R.A.; Douglas, K.T. Benzoic acid and pyridine derivatives as inhibitors of Trypanosoma cruzi trans-sialidase (2007), Bioorg. Med. Chem., 15, 2106-2119.
[Agusti 2007] Agusti, R.; Giorgi, M.E.; Mendoza, V.M.; Gallo-Rodriguez, C.; de Lederkremer, R.M. Comparative rates of sialylation by recombinant trans-sialidase and inhibitor properties of synthetic oligosaccharides from Trypanosoma cruzi mucins-containing galactofuranose and galactopyranose (2007), Bioorg. Med. Chem., 15, 2611-2616.
[Aksenov 2007] Aksenov, D.V.; Kaplun, V.V.; Tertov, V.V.; Sobenin, I.A.; Orekhov, A.N. Effect of plant extracts on trans-sialidase activity in human blood plasma (2007), Bull. Exp. Biol. Med., 143, 46-50.
[Blume 2007] Blume, A.; Neubacher, B.; Thiem, J.; Peters, T. Donor substrate binding to trans-sialidase of Trypanosoma cruzi as studied by STD NMR (2007), Carbohydr. Res., 342, 1904-1909.
[Takada 2006] Takada, K.; Hamada, T.; Hirota, H.; Nakao, Y.; Matsunaga, S.; van Soest, R.W.; Fusetani, N. Asteropine A, a sialidase-inhibiting conotoxin-like peptide from the marine sponge Asteropus simplex (2006), Chem. Biol., 13, 569-574.
[Chokhawala 2007] Chokhawala, H.A.; Yu, H.; Chen, X. High-throughput substrate specificity studies of sialidases by using chemoenzymatically synthesized sialoside libraries (2007), ChemBioChem, 8, 194-201.
[Hasegawa 2007] Hasegawa, T.; Sugeno, N.; Takeda, A.; Matsuzaki-Kobayashi, M.; Kikuchi, A.; Furukawa, K.; Miyagi, T.; Itoyama, Y. Role of Neu4L sialidase and its substrate ganglioside GD3 in neuronal apoptosis induced by catechol metabolites (2007), FEBS Lett., 581, 406-412.
[Richard 2008] Richard, M.; Deleage, C.; Barthelemy, M.; Lin, Y.P.; Hay, A.; Lina, B.; Ferraris, O. Impact of influenza A virus neuraminidase mutations on the stability, activity, and sensibility of the neuraminidase to neuraminidase inhibitors (2008), J. Clin. Virol., 41, 20-24.
[Hinek 2008] Hinek, A.; Bodnaruk, T.D.; Bunda, S.; Wang, Y.; Liu, K. Neuraminidase-1, a subunit of the cell surface elastin receptor, desialylates and functionally inactivates adjacent receptors interacting with the mitogenic growth factors PDGF-BB and IGF-2 (2008), Am. J. Pathol., 173, 1042-1056.
[Starcher 2008] Starcher, B.; dAzzo, A.; Keller, P.W.; Rao, G.K.; Nadarajah, D.; Hinek, A. Neuraminidase-1 is required for the normal assembly of elastic fibers (2008), Am. J. Physiol. Lung Cell Mol. Physiol., 295, L637-L647.
[Fanzani 2008] Fanzani, A.; Giuliani, R.; Colombo, F.; Rossi, S.; Stoppani, E.; Martinet, W.; Preti, A.; Marchesini, S. The enzymatic activity of sialidase Neu2 is inversely regulated during in vitro myoblast hypertrophy and atrophy (2008), Biochem. Biophys. Res. Commun., 370, 376-381.
[Kuroiwa 2009] Kuroiwa, A.; Hisatsune, A.; Isohama, Y.; Katsuki, H. Bacterial neuraminidase increases IL-8 production in lung epithelial cells via NF-kappaB-dependent pathway (2009), Biochem. Biophys. Res. Commun., 379, 754-759.
[Damager 2008] Damager, I.; Buchini, S.; Amaya, M.F.; Buschiazzo, A.; Alzari, P.; Frasch, A.C.; Watts, A.; Withers, S.G. Kinetic and mechanistic analysis of Trypanosoma cruzi trans-sialidase reveals a classical ping-pong mechanism with acid/base catalysis (2008), Biochemistry, 47, 3507-3512.
[Demir 2009] Demir, O.; Roitberg, A. Modulation of catalytic function by differential plasticity of an active site: case study of Trypanosoma cruzi trans-sialidase and Trypanosoma rangeli sialidase (2009), Biochemistry, 48, 3398-3406.
[Jin 2008] Jin, U.H.; Ha, K.T.; Kim, K.W.; Chang, Y.C.; Lee, Y.C.; Ko, J.H.; Kim, C.H. Membrane type sialidase inhibits the megakaryocytic differentiation of human leukemia K562 cells (2008), Biochim. Biophys. Acta, 1780, 757-763.
[Krueger 2008] Krueger, A.C.; Xu, Y.; Kati, W.M.; Kempf, D.J.; Maring, C.J.; McDaniel, K.F.; Molla, A.; Montgomery, D.; Kohlbrenner, W.E. Synthesis of potent pyrrolidine influenza neuraminidase inhibitors (2008), Bioorg. Med. Chem. Lett., 18, 1692-1695.
[Ryu 2008] Ryu, Y.B.; Curtis-Long, M.J.; Kim, J.H.; Jeong, S.H.; Yang, M.S.; Lee, K.W.; Lee, W.S.; Park, K.H. Pterocarpans and flavanones from Sophora flavescens displaying potent neuraminidase inhibition (2008), Bioorg. Med. Chem. Lett., 18, 6046-6049.
[Neres 2009] Neres, J.; Brewer, M.L.; Ratier, L.; Botti, H.; Buschiazzo, A.; Edwards, P.N.; Mortenson, P.N.; Charlton, M.H.; Alzari, P.M.; Frasch, A.C.; Bryce, R.A.; Douglas, K.T. Discovery of novel inhibitors of Trypanosoma cruzi trans-sialidase from in silico screening (2009), Bioorg. Med. Chem. Lett., 19, 589-596.
[Liu 2008] Liu, A.L.; Wang, H.D.; Lee, S.M.; Wang, Y.T.; Du, G.H. Structure-activity relationship of flavonoids as influenza virus neuraminidase inhibitors and their in vitro anti-viral activities (2008), Bioorg. Med. Chem., 16, 7141-7147.
[Proshin 2008] Proshin, S.N.; Kaminskaya, E.V.; Lebedev, A.A.; Shabanov, P.D. Cells of rhabdomyosarcoma PA-23 tumor clones with high and low metastatic potential differ by activity of lysosomal sialidase (2008), Bull. Exp. Biol. Med., 145, 355-357.
[Piagnerelli 2009] Piagnerelli, M.; Boudjeltia, K.Z.; Rapotec, A.; Richard, T.; Brohee, D.; Babar, S.; Bouckaert, V.; Simon, A.C.; Toko, J.P.; Walravens, T.; Vincent, J.L.; Vanhaeverbeek, M. Neuraminidase alters red blood cells in sepsis (2009), Crit. Care Med., 37, 1244-1250.
[Shtyrya 2009] Shtyrya, Y.; Mochalova, L.; Voznova, G.; Rudneva, I.; Shilov, A.; Kaverin, N.; Bovin, N. Adjustment of receptor-binding and neuraminidase substrate specificities in avian-human reassortant influenza viruses (2009), Glycoconj. J., 26, 99-109.
[Anastasia 2008] Anastasia, L.; Papini, N.; Colazzo, F.; Palazzolo, G.; Tringali, C.; Dileo, L.; Piccoli, M.; Conforti, E.; Sitzia, C.; Monti, E.; Sampaolesi, M.; Tettamanti, G.; Venerando, B. NEU3 sialidase strictly modulates GM3 levels in skeletal myoblasts C2C12 thus favoring their differentiation and protecting them from apoptosis (2008), J. Biol. Chem., 283, 36265-36271.
[Gadhoum 2008] Gadhoum, S.Z.; Sackstein, R. CD15 expression in human myeloid cell differentiation is regulated by sialidase activity (2008), Nat. Chem. Biol., 4, 751-757.
[Fontanella 2008] Fontanella, G.H.; De Vusser, K.; Laroy, W.; Daurelio, L.; Nocito, A.L.; Revelli, S.; Contreras, R. Immunization with an engineered mutant trans-sialidase highly protects mice from experimental Trypanosoma cruzi infection: a vaccine candidate (2008), Vaccine, 26, 2322-2334.
[Uchihara 2010] Uchihara, T.; Ohashi, K.; Kitagawa, M.; Kurata, M.; Nakamura, A.; Hirokawa, K.; Kasuga, T.; Kobayashi, T. Sialidosis type I carrying V217M/G243R mutations in lysosomal sialidase: an autopsy study demonstrating terminal sialic acid in lysosomal lamellar inclusions and cerebellar dysplasia (2010), Acta Neuropathol., 119, 135-145.
[Hsiao 2009] Hsiao, Y.S.; Parker, D.; Ratner, A.J.; Prince, A.; Tong, L. Crystal structures of respiratory pathogen neuraminidases (2009), Biochem. Biophys. Res. Commun., 380, 467-471.
[Ryu 2010] Ryu, Y.B.; Kim, J.H.; Park, S.J.; Chang, J.S.; Rho, M.C.; Bae, K.H.; Park, K.H.; Lee, W.S. Inhibition of neuraminidase activity by polyphenol compounds isolated from the roots of Glycyrrhiza uralensis (2010), Bioorg. Med. Chem. Lett., 20, 971-974.
[Arioka 2010] Arioka, S.; Sakagami, M.; Uematsu, R.; Yamaguchi, H.; Togame, H.; Takemoto, H.; Hinou, H.; Nishimura, S. Potent inhibitor scaffold against Trypanosoma cruzi trans-sialidase (2010), Bioorg. Med. Chem., 18, 1633-1640.
[Carvalho 2010] Carvalho, I.; Andrade, P.; Campo, V.L.; Guedes, P.M.; Sesti-Costa, R.; Silva, J.S.; Schenkman, S.; Dedola, S.; Hill, L.; Rejzek, M.; Nepogodiev, S.A.; Field, R.A. Click chemistry synthesis of a library of 1,2,3-triazole-substituted galactose derivatives and their evaluation against Trypanosoma cruzi and its cell surface trans-sialidase (2010), Bioorg. Med. Chem., 18, 2412-2427.
[Nguyen 2010] Nguyen, P.H.; Nguyen, T.N.; Kang, K.W.; Ndinteh, D.T.; Mbafor, J.T.; Kim, Y.R.; Oh, W.K. Prenylated pterocarpans as bacterial neuraminidase inhibitors (2010), Bioorg. Med. Chem., 18, 3335-3344.
[Santos-Lopez 2009] Santos-Lopez, G.; Scior, T.; Borraz-Argueello, M.d.e.l..T.; Vallejo-Ruiz, V.; Herrera-Camacho, I.; Tapia-Ramirez, J.; Reyes-Leyva, J. Structure-function analysis of two variants of mumps virus hemagglutinin-neuraminidase protein (2009), Braz. J. Infect. Dis., 13, 24-34.
[Bigi 2010] Bigi, A.; Morosi, L.; Pozzi, C.; Forcella, M.; Tettamanti, G.; Venerando, B.; Monti, E.; Fusi, P. Human sialidase NEU4 long and short are extrinsic proteins bound to outer mitochondrial membrane and the endoplasmic reticulum, respectively (2010), Glycobiology, 20, 148-157.
[Cheng 2010] Cheng, J.; Huang, S.; Yu, H.; Li, Y.; Lau, K.; Chen, X. Trans-sialidase activity of Photobacterium damsela alpha2,6-sialyltransferase and its application in the synthesis of sialosides (2010), Glycobiology, 20, 260-268.
[Parker 2009] Parker, D.; Soong, G.; Planet, P.; Brower, J.; Ratner, A.J.; Prince, A. The NanA neuraminidase of Streptococcus pneumoniae is involved in biofilm formation (2009), Infect. Immun., 77, 3722-3730.
[Morley 2009] Morley, T.J.; Willis, L.M.; Whitfield, C.; Wakarchuk, W.W.; Withers, S.G. A new sialidase mechanism: bacteriophage K1F endo-sialidase is an inverting glycosidase (2009), J. Biol. Chem., 284, 17404-17410.
[Bonten 2009] Bonten, E.J.; Campos, Y.; Zaitsev, V.; Nourse, A.; Waddell, B.; Lewis, W.; Taylor, G.; dAzzo, A. Heterodimerization of the sialidase NEU1 with the chaperone protective protein/cathepsin A prevents its premature oligomerization (2009), J. Biol. Chem., 284, 28430-28441.
[Xu 2009] Xu, G.; Ryan, C.; Kiefel, M.J.; Wilson, J.C.; Taylor, G.L. Structural studies on the Pseudomonas aeruginosa sialidase-like enzyme PA2794 suggest substrate and mechanistic variations (2009), J. Mol. Biol., 386, 828-840.
[Tanaka 2010] Tanaka, M.; Sun, B.; Tezuka, K.; Fujisawa, J.; Tanaka, Y.; Hoshino, H.; Miwa, M. Neuraminidase enhances the initial steps of human T-cell leukemia virus type 1 replication (2010), Microbes Infect., 12, 119-125.
[Cao 2009] Cao, H.; Li, Y.; Lau, K.; Muthana, S.; Yu, H.; Cheng, J.; Chokhawala, H.A.; Sugiarto, G.; Zhang, L.; Chen, X. Sialidase substrate specificity studies using chemoenzymatically synthesized sialosides containing C5-modified sialic acids (2009), Org. Biomol. Chem., 7, 5137-5145.
[Hu 2010] Hu, S.; Wang, T.; Liu, Y.; Meng, C.; Wang, X.; Wu, Y.; Liu, X. Identification of a variable epitope on the Newcastle disease virus hemagglutinin-neuraminidase protein (2010), Vet. Microbiol., 140, 92-97.
[Bull 2010] Bull, J.J.; Vimr, E.R.; Molineux, I.J. A tale of tails: Sialidase is key to success in a model of phage therapy against K1-capsulated Escherichia coli (2010), Virology, 398, 79-86.
[Liu 2011] Liu, Y.; Jing, F.; Xu, Y.; Xie, Y.; Shi, F.; Fang, H.; Li, M.; Xu, W. Design, synthesis and biological activity of thiazolidine-4-carboxylic acid derivatives as novel influenza neuraminidase inhibitors (2011), Bioorg. Med. Chem., 19, 2342-2348.
[Warwas 2010] Warwas, M.L.; Yeung, J.H.; Indurugalla, D.; Mooers, A.O.; Bennet, A.J.; Moore, M.M. Cloning and characterization of a sialidase from the filamentous fungus, Aspergillus fumigatus (2010), Glycoconj. J., 27, 533-548.
[Mohan 2010] Mohan, S.; McAtamney, S.; Haselhorst, T.; von Itzstein, M.; Pinto, B.M. Carbocycles related to oseltamivir as influenza virus group-1-specific neuraminidase inhibitors. Binding to N1 enzymes in the context of virus-like particles (2010), J. Med. Chem., 53, 7377-7391.
[Harrison 2011] Harrison, J.A.; Kartha, K.P.; Fournier, E.J.; Lowary, T.L.; Malet, C.; Nilsson, U.J.; Hindsgaul, O.; Schenkman, S.; Naismith, J.H.; Field, R.A. Probing the acceptor substrate binding site of Trypanosoma cruzi trans-sialidase with systematically modified substrates and glycoside libraries (2011), Org. Biomol. Chem., 9, 1653-1660.
[Wu 2010] Wu, J.; Zhang, F.; Wang, M.; Xu, C.; Song, J.; Zhou, J.; Lin, X.; Zhang, Y.; Wu, X.; Tan, W.; Lu, J.; Zhao, H.; Gao, J.; Zhao, P.; Lu, J.; Wang, Y. Characterization of neuraminidases from the highly pathogenic avian H5N1 and 2009 pandemic H1N1 influenza A viruses (2010), PLoS ONE, 5, e15825.